# viridiflorene synthase
KEGG ortholog K18117
Symbol: TPS31
EC: 4.2.3.88

Functional classification:
* KEGG Orthology (KO) > Not Included in Pathway or Brite > Unclassified: metabolism > Enzymes with EC numbers
* Enzymes > 4. Lyases > 4.2  Carbon-oxygen lyases > 4.2.3  Acting on phosphates > 4.2.3.88  viridiflorene synthase

References:
* Bleeker PM et al. RNA-seq discovery, functional characterization, and comparison of sesquiterpene synthases from Solanum lycopersicum and Solanum habrochaites trichomes. Plant Mol Biol 77:323-36 (2011) doi:10.1007/s11103-011-9813-x
